L-proline biosynthesis in Salmonella enteritidis PT4 (strain P125109)

Class: Amino-acid biosynthesis

Sub-pathway: L-glutamate 5-semialdehyde from L-glutamate
Step 1 of 2: Glutamate 5-kinase, gene proB (SEN0304), UniProt B5R4S5, EC 2.7.2.11
  L-glutamate + ATP = L-glutamyl 5-phosphate + ADP [RHEA:14877]
  Location: Cytoplasm
  Function: Catalyzes the transfer of a phosphate group to glutamate to form L-glutamate 5-phosphate.
  Evidence for the pathway: by sequence model
Step 2 of 2: Gamma-glutamyl phosphate reductase, gene proA (SEN0305), UniProt B5R4S6, EC 1.2.1.41
  L-glutamate 5-semialdehyde + phosphate + NADP(+) = L-glutamyl 5-phosphate + NADPH + H(+) [RHEA:19541]
  Location: Cytoplasm
  Function: Catalyzes the NADPH-dependent reduction of L-glutamate 5-phosphate into L-glutamate 5-semialdehyde and phosphate. The product spontaneously undergoes cyclization to form 1-pyrroline-5-carboxylate.
  Evidence for the pathway: by sequence model
